A lipid-related gene of Macaca mulatta (LIPID MAPS Proteome Database).

KEGG pathways: Butanoate metabolism; Metabolic pathways
GO function: acyl-CoA ligase activity (IEA); butyrate-CoA ligase activity (IEA)
GO component: blood microparticle (IEA); extracellular vesicular exosome (IEA); mitochondrial matrix (IEA)
Domains: AMP-binding enzyme C-terminal domain; AMP-binding, conserved site; AMP-dependent synthetase/ligase

Together, these records describe ACSM1, acyl-CoA synthetase medium-chain family member 1 (Macaca mulatta).